Regulator: DAXX (death domain associated protein)
Species: Homo sapiens
Database: CollecTRI2
Regulator class: transcription cofactor
Content: signed links from curated resources and from text mining of abstracts (ExTRI2); counts in brackets are statements of an increase or a decrease

Activated targets (28):
- MAPK8 (mitogen-activated protein kinase 8): ExTRI2 (7 up, 1 down); PMID 11483955, 27488634, 17289031, 15861194, 9215629, 12407442, 14637155
- ZFAT (zinc finger and AT-hook domain containing): ExTRI2 (2 up, 0 down); PMID 36162510
- CAV1 (caveolin 1): ExTRI2; PMID 18200667
- MLKL (mixed lineage kinase domain like pseudokinase): ExTRI2; PMID 37553782
- AKT1 (AKT serine/threonine kinase 1): ExTRI2 (2 up, 0 down); PMID 31801713, 18003619
- PLAGL1 (PLAG1 like zinc finger 1): ExTRI2; PMID 20097304
- CCND1 (cyclin D1): ExTRI2 (2 up, 0 down); PMID 16569639, 26205068
- MELK (maternal embryonic leucine zipper kinase): ExTRI2 (3 up, 0 down); PMID 34365141
- SLC9A1 (solute carrier family 9 member A1): ExTRI2; PMID 18003619
- MAP3K5 (mitogen-activated protein kinase kinase kinase 5): ExTRI2 (8 up, 2 down); PMID 9743501, 34365141, 15983381, 19789335, 19789334, 27488634, 17082815
- GNRH1 (gonadotropin releasing hormone 1): ExTRI2; PMID 31293522
- CYP11A1 (cytochrome P450 family 11 subfamily A member 1): ExTRI2 (4 up, 0 down); PMID 22199361
- CCL5 (C-C motif chemokine ligand 5): ExTRI2; PMID 22664104
- XIAP (X-linked inhibitor of apoptosis): ExTRI2; PMID 15683751
- PPM1D (protein phosphatase, Mg2+/Mn2+ dependent 1D): ExTRI2; PMID 25659035
- NFE2L2 (NFE2 like bZIP transcription factor 2): ExTRI2; PMID 31607206
- CASP8 (caspase 8): ExTRI2 (2 up, 0 down); PMID 32782452
- SESN2 (sestrin 2): ExTRI2; PMID 25659035
- TIGAR (TP53 induced glycolysis regulatory phosphatase): ExTRI2; PMID 25659035
- SF1 (splicing factor 1): ExTRI2; PMID 22199361
- FASLG (Fas ligand): ExTRI2; PMID 16581901
- BBC3 (BCL2 binding component 3): ExTRI2 (2 up, 0 down); PMID 17210684, 25659035
- BID (BH3 interacting domain death agonist): ExTRI2; PMID 15683751
- CD24 (CD24 molecule): ExTRI2; PMID 31614769
- PMAIP1 (phorbol-12-myristate-13-acetate-induced protein 1): ExTRI2; PMID 25659035
- GADD45A (growth arrest and DNA damage inducible alpha): ExTRI2; PMID 25659035
- NOS1 (nitric oxide synthase 1): ExTRI2; PMID 15459896, 12354397
- HSPA4 (heat shock protein family A (Hsp70) member 4): ExTRI2 (2 up, 0 down); PMID 20565132, 20205397

Repressed targets (58):
- AIRE (autoimmune regulator): ExTRI2, TRRUST (0 up, 2 down); PMID 20185822
- ALDH1A1 (aldehyde dehydrogenase 1 family member A1): ExTRI2; PMID 31387918
- AR (androgen receptor): ExTRI2, GOA (0 up, 5 down); PMID 15572661, 15350595, 32694250
- ATRX (ATRX chromatin remodeler): ExTRI2; PMID 14990586
- BAX (BCL2 associated X, apoptosis regulator): ExTRI2; PMID 15570294
- BCL2 (BCL2 apoptosis regulator): ExTRI2 (0 up, 5 down); PMID 15683751, 10698492, 15570294, 21108476
- BIRC3 (baculoviral IAP repeat containing 3): ExTRI2, NTNU Curated (0 up, 4 down); PMID 16982744, 18413714
- C9orf72 (C9orf72-SMCR8 complex subunit): ExTRI2; PMID 36822200
- CASP3 (caspase 3): ExTRI2; PMID 23302889
- CD44 (CD44 molecule (IN blood group)): ExTRI2; PMID 28955830
- CDH1 (cadherin 1): ExTRI2; PMID 31942198
- CDKN1A (cyclin dependent kinase inhibitor 1A): ExTRI2 (1 up, 1 down); PMID 15339933, 25659035
- CEBPB (CCAAT enhancer binding protein beta): ExTRI2 (0 up, 7 down); PMID 19690170, 35196497
- CFLAR (CASP8 and FADD like apoptosis regulator): ExTRI2; PMID 18413714
- CREB1 (cAMP responsive element binding protein 1): ExTRI2; PMID 22185778
- CREBBP (CREB binding lysine acetyltransferase): ExTRI2; PMID 16287980
- CXCL8 (C-X-C motif chemokine ligand 8): ExTRI2; PMID 17362989
- DAPK1 (death associated protein kinase 1): ExTRI2 (0 up, 2 down); PMID 18413714, 25903140
- DAPK3 (death associated protein kinase 3): ExTRI2 (0 up, 3 down); PMID 18413714, 25903140
- DNAH8 (dynein axonemal heavy chain 8): ExTRI2; PMID 14990586
- EGFL7 (EGF like domain multiple 7): ExTRI2; PMID 29416688
- EGR1 (early growth response 1): ExTRI2; PMID 26812044
- ETS1 (ETS proto-oncogene 1, transcription factor): GOA; PMID 10698492
- FLT1 (fms related receptor tyrosine kinase 1): ExTRI2; PMID 16861237
- GAD1 (glutamate decarboxylase 1): ExTRI2 (0 up, 2 down); PMID 26812044, 27733539
- GAD2 (glutamate decarboxylase 2): ExTRI2; PMID 27733539
- GRIK2 (glutamate ionotropic receptor kainate type subunit 2): ExTRI2; PMID 27733539
- GRIK3 (glutamate ionotropic receptor kainate type subunit 3): ExTRI2; PMID 27733539
- HDAC1 (histone deacetylase 1): ExTRI2 (0 up, 2 down); PMID 26812044, 28004751, 28169279
- HOXC10 (homeobox C10): ExTRI2; PMID 35196497
- HSF1 (heat shock transcription factor 1): ExTRI2 (3 up, 1 down); PMID 15016915
- HSPB1 (heat shock protein family B (small) member 1): ExTRI2 (0 up, 2 down); PMID 20620219, 12508112
- IL6 (interleukin 6): ExTRI2 (1 up, 3 down); PMID 24550390, 34624666
- KDR (kinase insert domain receptor): ExTRI2; PMID 28216678, 29271408
- KLK3 (kallikrein related peptidase 3): ExTRI2 (0 up, 2 down); PMID 15572661
- LAMP2 (lysosome associated membrane protein 2): ExTRI2; PMID 30882175
- MDM2 (MDM2 proto-oncogene): ExTRI2 (2 up, 2 down); PMID 16845383, 34408321, 18583933, 25659035, 23038753
- MET (MET proto-oncogene, receptor tyrosine kinase): ExTRI2 (0 up, 4 down); PMID 17952115
- MME (membrane metalloendopeptidase): ExTRI2 (0 up, 2 down); PMID 27872097
- MMP1 (matrix metallopeptidase 1): ExTRI2 (0 up, 2 down); PMID 15240113, 10698492
- NANOG (Nanog homeobox): ExTRI2; PMID 32150692, 31387918
- NFKBIA (NFKB inhibitor alpha): ExTRI2; PMID 17362989
- NOTCH4 (notch receptor 4): ExTRI2 (0 up, 2 down); PMID 31387918
- NR3C1 (nuclear receptor subfamily 3 group C member 1): ExTRI2, GOA (2 up, 3 down); PMID 17081986, 15033475, 12595526, 14978102, 18562626
- PAX3 (paired box 3): ExTRI2 (0 up, 7 down); PMID 11244500, 10393185, 28857256
- PIK3CA (phosphatidylinositol-4,5-bisphosphate 3-kinase catalytic subunit alpha): ExTRI2 (1 up, 1 down); PMID 35718818
- POU5F1 (POU class 5 homeobox 1): ExTRI2; PMID 32150692, 31387918
- RAD51 (RAD51 recombinase): ExTRI2 (0 up, 2 down); PMID 31029033
- RASSF1 (Ras association domain family member 1): ExTRI2; PMID 23038753
- RELB (RELB proto-oncogene, NF-kB subunit): ExTRI2; PMID 18413714
- SCEL (sciellin): ExTRI2; PMID 28955830
- SMAD2 (SMAD family member 2): ExTRI2; PMID 34359912
- SMAD4 (SMAD family member 4): ExTRI2 (0 up, 2 down); PMID 15637079
- SOX2 (SRY-box transcription factor 2): ExTRI2 (0 up, 2 down); PMID 31387918
- STC2 (stanniocalcin 2): ExTRI2 (0 up, 3 down); PMID 29599123
- TCF4 (transcription factor 4): ExTRI2; PMID 16569639
- TP53 (tumor protein p53): ExTRI2 (5 up, 8 down); PMID 12954772, 15570294, 15364927, 17661348, 34408321, 17210684, 18583933, 34365141 and 4 more
- ULK1 (unc-51 like autophagy activating kinase 1): ExTRI2; PMID 25903140

Targets with no sign in the literature, given a negative sign by the database's default rules (14):
- ATOH1 (atonal bHLH transcription factor 1): ExTRI2; PMID 16569639
- CHFR (checkpoint with forkhead and ring finger domains): ExTRI2; PMID 23348568
- CTNNB1 (catenin beta 1): ExTRI2; PMID 31614769
- DLL4 (delta like canonical Notch ligand 4): ExTRI2; PMID 28216678
- IL21 (interleukin 21): ExTRI2; PMID 30059018
- NOTCH1 (notch receptor 1): ExTRI2; PMID 28216678
- NRP1 (neuropilin 1): ExTRI2; PMID 28216678
- RARRES1 (retinoic acid receptor responder 1): ExTRI2; PMID 30882175
- SETDB1 (SET domain bifurcated histone lysine methyltransferase 1): ExTRI2; PMID 25938714
- SLC2A4 (solute carrier family 2 member 4): ExTRI2; PMID 11842083
- SMAD3 (SMAD family member 3): ExTRI2; PMID 34365141
- SNORA73A (small nucleolar RNA, H/ACA box 73A): ExTRI2; PMID 21697482
- TNFRSF9 (TNF receptor superfamily member 9): ExTRI2; PMID 25019989
- XPO1 (exportin 1): ExTRI2; PMID 15128734
